Reaction: Extracellular lipopolysaccharide group O:1 3 19 with a long O antigen polysaccharide (MNXM1092096) [side 1] = Extracellular lipopolysaccharide group O:1 3 19 with a long O antigen polysaccharide (MNXM1092096) [side 2]
Mass and charge balanced. Transport between compartments.

The same reaction in each source database:
- BiGG: Extracellular lipopolysaccharide group O:1 3 19 with a long O antigen polysaccharide [model boundary] = Extracellular lipopolysaccharide group O:1 3 19 with a long O antigen polysaccharide [extracellular]
- BiGG: Extracellular lipopolysaccharide group O:1 3 19 with a long O antigen polysaccharide [extracellular] = Extracellular lipopolysaccharide group O:1 3 19 with a long O antigen polysaccharide [periplasm]

Names: Lipopolysaccharide with a long O-antigenconsisting of 15 repeat unitsgroup O:1 3 19 export; Lipopolysaccharide with long O-antigen consisting of 25 repeat units group O:1 3 19 lpt translocase via ATP binding cassette

Source identifiers: BiGG EX_LPS1_3_19__L_e, BiGG LPS1_3_19TL
MetaNetX MNXR156482
